TRNA modification in Coxiella burnetii (strain CbuK_Q154) (Coxiella burnetii (strain Q154))

Class: tRNA modification

Member: tRNA-cytidine(32) 2-sulfurtransferase, gene ttcA (CbuK_0932), UniProt B6J7A4, EC 2.8.1.-
  cytidine(32) in tRNA + S-sulfanyl-L-cysteinyl-[cysteine desulfurase] + AH2 + ATP => 2-thiocytidine(32) in tRNA + L-cysteinyl-[cysteine desulfurase] + A + AMP + diphosphate + H(+) [RHEA:57048]
  Cofactors: Mg(2+), [4Fe-4S] cluster
  Location: Cytoplasm
  Function: Catalyzes the ATP-dependent 2-thiolation of cytidine in position 32 of tRNA, to form 2-thiocytidine (s(2)C32). The sulfur atoms are provided by the cysteine/cysteine desulfurase (IscS) system.
  Evidence for the pathway: by sequence model
